Thiamine Metabolism in an organism that the file does not name
Subsystem of OptFlux repository model iBif452, a genome-scale metabolic model of an organism that the file does not name. It holds 8 reactions and 10 genes.

reaction | equation | compartment | EC | gene rule | PMID
thiazole phosphate synthesis | ATP_C10H16N5O13P3 + L-Tyrosine_C9H11NO3 + L-Cysteine_C3H7NO2S + 1-deoxy-D-xylulose 5-phosphate_C5H11O7P → H+ + H2O_H2O + CO2_CO2 + Diphosphate_H4O7P2 + AMP_C10H14N5O7P + L-Alanine_C3H7NO2 + 4-Hydroxy-benzyl alcohol_C7H8O2 + 4-Methyl-5-(2-phosphoethyl)-thiazole_C6H10NO4PS | cytosol | - | BIFADO_00267 and BIFADO_00269 and BIFADO_01300 and BIFADO_00269 | -
Thiamin hydrolase | H2O_H2O + Thiamin_C12H17N4OS ⇌ H+ + 4-Amino-5-hydroxymethyl-2-methylpyrimidine_C6H9N3O + 4-Methyl-5-(2-hydroxyethyl)-thiazole_C6H9NOS | cytosol | - | BIFADO_00090 and BIFADO_01987 | -
hydroxymethylpyrimidine kinase (ATP) | ATP_C10H16N5O13P3 + 4-Amino-5-hydroxymethyl-2-methylpyrimidine_C6H9N3O → ADP_C10H15N5O10P2 + H+ + 4-Amino-2-methyl-5-phosphomethylpyrimidine_C6H10N3O4P | cytosol | 2.7.1.49 | BIFADO_02278 | -
phosphomethylpyrimidine kinase | ATP_C10H16N5O13P3 + 4-Amino-2-methyl-5-phosphomethylpyrimidine_C6H10N3O4P → ADP_C10H15N5O10P2 + 2-Methyl-4-amino-5-hydroxymethylpyrimidine diphosphate_C6H11N3O7P2 | cytosol | 2.7.4.7 | BIFADO_02278 | -
hydroxyethylthiazole kinase | ATP_C10H16N5O13P3 + 4-Methyl-5-(2-hydroxyethyl)-thiazole_C6H9NOS → ADP_C10H15N5O10P2 + H+ + 4-Methyl-5-(2-phosphoethyl)-thiazole_C6H10NO4PS | cytosol | 2.7.1.50 | BIFADO_02276 | -
4-Amino-5-hydroxymethyl-2-methylpyrimidine abc | ATP_C10H16N5O13P3 [cytosol] + H2O_H2O [cytosol] + 4-Amino-5-hydroxymethyl-2-methylpyrimidine_C6H9N3O [extraorganism] → ADP_C10H15N5O10P2 [cytosol] + H+ [cytosol] + Phosphate_H3O4P [cytosol] + 4-Amino-5-hydroxymethyl-2-methylpyrimidine_C6H9N3O [cytosol] | several | - | BIFADO_02285 and BIFADO_02286 | -
Thiamine pyrophosphokinase | ATP_C10H16N5O13P3 + Thiamin_C12H17N4OS → AMP_C10H14N5O7P + Thiamin Diphosphate_C12H18N4O7P2S | cytosol | - | BIFADO_02177 | -
Thiamine pyrophosphokinase | ATP_C10H16N5O13P3 + Thiamin Diphosphate_C12H18N4O7P2S → ADP_C10H15N5O10P2 + Thiamin Triphosphate_C12H19N4O10P3S | cytosol | - | BIFADO_02177 | -

Genes: BIFADO_02278, BIFADO_00267, BIFADO_00269, BIFADO_01300, BIFADO_02276, BIFADO_02177, BIFADO_00090, BIFADO_01987, BIFADO_02285, BIFADO_02286